Killer cell lectin-like receptor family J member 1 (gene KLRJ1, UniProt A6QPD3, BMDBP02017)

Organism: Bos taurus
Type: enzyme
General function: Involved in receptor activity

Associated metabolites:
Sucrose